Structural Basis of Prolyl Hydroxylase Domain Inhibition by Molidustat
Structural Basis of Prolyl Hydroxylase Domain Inhibition by Molidustat. William D. Figg, et al. ChemMedChem. 2021 Jul 6;16(13):2082-2088. PMC8359944, F1

Overview of the HIF‐mediated hypoxic response. A) In normoxia, the PHDs hydroxylate HIFα‐oxygen‐dependent degradation domain (ODD) sequences leading to efficient HIFα degradation via the E3‐ligase ubiquitination pathway. FIH is more active than the PHDs in moderate hypoxia and hydroxylates an asparagine‐residue in the HIFα‐C‐terminal transactivation domain preventing the CBP/p300 transcriptional enhancers from binding to HIF. In hypoxia, the PHDs/FIH are less active enabling active HIFα/β formation and upregulation of HIF target genes. B) PHD1‐3 use FeII, 2OG, and O2 to catalyse 4‐hydroxyproline‐residue formation. C) FIH similarly catalyses conversion of an asparagine to a 3‐hydroxyasparagine residue. D) Examples of HIF target genes. E) Structures of Molidustat and selected PHD inhibitors approved for clinical use/in late‐stage development.

Possible Homo sapiens genes, matched automatically to the figure's text: CAD, EPO, VEGFA, PDK1, LDHA, ALDOA, ANGPT2
